Canonical Wnt signaling pathway ( Mammalian Wnt signaling pathway Diagram )
Source: INOH, through Pathway Commons. Organism: Homo sapiens.
The pairs below are inferred automatically from reactions and complexes. Any citations are for those, not for the pair itself. Where INOH names a whole class, such as kinases, every member is listed, tested or not.

Relations between its molecules:
- NLK changes the state of TCF7, TCF7L1 [PMID 10380924, 10391247, 12556497, 15066285, 15473860, 23256519 and 1 more].
- NLK controls phosphorylation of LEF1 [PMID 10380924, 10391247, 12482967, 12556497, 15066285, 15473860 and 5 more]; TCF7, TCF7L1, TCF7L2 [PMID 10380924, 10391247, 12556497, 15066285, 15473860].
- Found in complexes with one another: AGRN, WNT1.
- Found in complexes with one another: AGRN, WNT10A.
- Found in complexes with one another: AGRN, WNT10B.
- Found in complexes with one another: AGRN, WNT11.
- Found in complexes with one another: AGRN, WNT16.
- Found in complexes with one another: AGRN, WNT2.
- Found in complexes with one another: AGRN, WNT2B.
- Found in complexes with one another: AGRN, WNT3.
- Found in complexes with one another: AGRN, WNT3A.
- Found in complexes with one another: AGRN, WNT4.
- Found in complexes with one another: AGRN, WNT5A.
- Found in complexes with one another: AGRN, WNT5B.
- Found in complexes with one another: AGRN, WNT6.
- Found in complexes with one another: AGRN, WNT7A.
- Found in complexes with one another: AGRN, WNT7B.
- Found in complexes with one another: AGRN, WNT8A.
- Found in complexes with one another: AGRN, WNT8B.
- Found in complexes with one another: AGRN, WNT9A.
- Found in complexes with one another: AGRN, WNT9B.
- Found in complexes with one another: CD44, WNT1.
- Found in complexes with one another: CD44, WNT10A.
- Found in complexes with one another: CD44, WNT10B.
- Found in complexes with one another: CD44, WNT11.
- Found in complexes with one another: CD44, WNT16.
- Found in complexes with one another: CD44, WNT2.
- Found in complexes with one another: CD44, WNT2B.
- Found in complexes with one another: CD44, WNT3.
- Found in complexes with one another: CD44, WNT3A.
- Found in complexes with one another: CD44, WNT4.
- Found in complexes with one another: CD44, WNT5A.
- Found in complexes with one another: CD44, WNT5B.
- Found in complexes with one another: CD44, WNT6.
- Found in complexes with one another: CD44, WNT7A.
- Found in complexes with one another: CD44, WNT7B.
- Found in complexes with one another: CD44, WNT8A.
- Found in complexes with one another: CD44, WNT8B.
- Found in complexes with one another: CD44, WNT9A.
- Found in complexes with one another: CD44, WNT9B.
- Found in complexes with one another: FRZB, WNT1.
- Found in complexes with one another: FRZB, WNT10A.
- Found in complexes with one another: FRZB, WNT10B.
- Found in complexes with one another: FRZB, WNT11.
- Found in complexes with one another: FRZB, WNT16.
- Found in complexes with one another: FRZB, WNT2.
- Found in complexes with one another: FRZB, WNT2B.
- Found in complexes with one another: FRZB, WNT3.
- Found in complexes with one another: FRZB, WNT3A.
- Found in complexes with one another: FRZB, WNT4.
- Found in complexes with one another: FRZB, WNT5A.
- Found in complexes with one another: FRZB, WNT5B.
- Found in complexes with one another: FRZB, WNT6.
- Found in complexes with one another: FRZB, WNT7A.
- Found in complexes with one another: FRZB, WNT7B.
- Found in complexes with one another: FRZB, WNT8A.
- Found in complexes with one another: FRZB, WNT8B.
- Found in complexes with one another: FRZB, WNT9A.
- Found in complexes with one another: FRZB, WNT9B.
- Found in complexes with one another: GPC1, WNT1.
- Found in complexes with one another: GPC1, WNT10A.
- Found in complexes with one another: GPC1, WNT10B.
- Found in complexes with one another: GPC1, WNT11.
- Found in complexes with one another: GPC1, WNT16.
- Found in complexes with one another: GPC1, WNT2.
- Found in complexes with one another: GPC1, WNT2B.
- Found in complexes with one another: GPC1, WNT3.
- Found in complexes with one another: GPC1, WNT3A.
- Found in complexes with one another: GPC1, WNT4.
- Found in complexes with one another: GPC1, WNT5A.
- Found in complexes with one another: GPC1, WNT5B.
- Found in complexes with one another: GPC1, WNT6.
- Found in complexes with one another: GPC1, WNT7A.
- Found in complexes with one another: GPC1, WNT7B.
- Found in complexes with one another: GPC1, WNT8A.
- Found in complexes with one another: GPC1, WNT8B.
- Found in complexes with one another: GPC1, WNT9A.
- Found in complexes with one another: GPC1, WNT9B.
- Found in complexes with one another: GPC4, WNT1.
- Found in complexes with one another: GPC4, WNT10A.
- Found in complexes with one another: GPC4, WNT10B.
- Found in complexes with one another: GPC4, WNT11.
- Found in complexes with one another: GPC4, WNT16.
- Found in complexes with one another: GPC4, WNT2.
- Found in complexes with one another: GPC4, WNT2B.
- Found in complexes with one another: GPC4, WNT3.
- Found in complexes with one another: GPC4, WNT3A.
- Found in complexes with one another: GPC4, WNT4.
- Found in complexes with one another: GPC4, WNT5A.
- Found in complexes with one another: GPC4, WNT5B.
- Found in complexes with one another: GPC4, WNT6.
- Found in complexes with one another: GPC4, WNT7A.
- Found in complexes with one another: GPC4, WNT7B.
- Found in complexes with one another: GPC4, WNT8A.
- Found in complexes with one another: GPC4, WNT8B.
- Found in complexes with one another: GPC4, WNT9A.
- Found in complexes with one another: GPC4, WNT9B.
- Found in complexes with one another: HSPG2, WNT1.
- Found in complexes with one another: HSPG2, WNT10A.
- Found in complexes with one another: HSPG2, WNT10B.
- Found in complexes with one another: HSPG2, WNT11.
- Found in complexes with one another: HSPG2, WNT16.
- Found in complexes with one another: HSPG2, WNT2.
- Found in complexes with one another: HSPG2, WNT2B.
- Found in complexes with one another: HSPG2, WNT3.
- Found in complexes with one another: HSPG2, WNT3A.
- Found in complexes with one another: HSPG2, WNT4.
- Found in complexes with one another: HSPG2, WNT5A.
- Found in complexes with one another: HSPG2, WNT5B.
- Found in complexes with one another: HSPG2, WNT6.
- Found in complexes with one another: HSPG2, WNT7A.
- Found in complexes with one another: HSPG2, WNT7B.
- Found in complexes with one another: HSPG2, WNT8A.
- Found in complexes with one another: HSPG2, WNT8B.
- Found in complexes with one another: HSPG2, WNT9A.
- Found in complexes with one another: HSPG2, WNT9B.
- Found in complexes with one another: SDC1, WNT1.
- Found in complexes with one another: SDC1, WNT10A.
- Found in complexes with one another: SDC1, WNT10B.
- Found in complexes with one another: SDC1, WNT11.
- Found in complexes with one another: SDC1, WNT16.
- Found in complexes with one another: SDC1, WNT2.
- Found in complexes with one another: SDC1, WNT2B.
- Found in complexes with one another: SDC1, WNT3.
- Found in complexes with one another: SDC1, WNT3A.
- Found in complexes with one another: SDC1, WNT4.
- Found in complexes with one another: SDC1, WNT5A.
- Found in complexes with one another: SDC1, WNT5B.
- Found in complexes with one another: SDC1, WNT6.
- Found in complexes with one another: SDC1, WNT7A.
- Found in complexes with one another: SDC1, WNT7B.
- Found in complexes with one another: SDC1, WNT8A.
- Found in complexes with one another: SDC1, WNT8B.
- Found in complexes with one another: SDC1, WNT9A.
- Found in complexes with one another: SDC1, WNT9B.
- Found in complexes with one another: SDC2, WNT1.
- Found in complexes with one another: SDC2, WNT10A.
- Found in complexes with one another: SDC2, WNT10B.
- Found in complexes with one another: SDC2, WNT11.
- Found in complexes with one another: SDC2, WNT16.
- Found in complexes with one another: SDC2, WNT2.
- Found in complexes with one another: SDC2, WNT2B.
- Found in complexes with one another: SDC2, WNT3.
- Found in complexes with one another: SDC2, WNT3A.
- Found in complexes with one another: SDC2, WNT4.
- Found in complexes with one another: SDC2, WNT5A.
- Found in complexes with one another: SDC2, WNT5B.
- Found in complexes with one another: SDC2, WNT6.
- Found in complexes with one another: SDC2, WNT7A.
- Found in complexes with one another: SDC2, WNT7B.
- Found in complexes with one another: SDC2, WNT8A.
- Found in complexes with one another: SDC2, WNT8B.
- Found in complexes with one another: SDC2, WNT9A.
- Found in complexes with one another: SDC2, WNT9B.
- Found in complexes with one another: SDC3, WNT1.
- Found in complexes with one another: SDC3, WNT10A.
- Found in complexes with one another: SDC3, WNT10B.
- Found in complexes with one another: SDC3, WNT11.
- Found in complexes with one another: SDC3, WNT16.
- Found in complexes with one another: SDC3, WNT2.
- Found in complexes with one another: SDC3, WNT2B.
- Found in complexes with one another: SDC3, WNT3.
- Found in complexes with one another: SDC3, WNT3A.
- Found in complexes with one another: SDC3, WNT4.
- Found in complexes with one another: SDC3, WNT5A.
- Found in complexes with one another: SDC3, WNT5B.
- Found in complexes with one another: SDC3, WNT6.
- Found in complexes with one another: SDC3, WNT7A.
- Found in complexes with one another: SDC3, WNT7B.
- Found in complexes with one another: SDC3, WNT8A.
- Found in complexes with one another: SDC3, WNT8B.
- Found in complexes with one another: SDC3, WNT9A.
- Found in complexes with one another: SDC3, WNT9B.
- Found in complexes with one another: SDC4, WNT1.
- Found in complexes with one another: SDC4, WNT10A.
- Found in complexes with one another: SDC4, WNT10B.
- Found in complexes with one another: SDC4, WNT11.
- Found in complexes with one another: SDC4, WNT16.
- Found in complexes with one another: SDC4, WNT2.
- Found in complexes with one another: SDC4, WNT2B.
- Found in complexes with one another: SDC4, WNT3.
- Found in complexes with one another: SDC4, WNT3A.
- Found in complexes with one another: SDC4, WNT4.
- Found in complexes with one another: SDC4, WNT5A.
- Found in complexes with one another: SDC4, WNT5B.
- Found in complexes with one another: SDC4, WNT6.
- Found in complexes with one another: SDC4, WNT7A.
- Found in complexes with one another: SDC4, WNT7B.
- Found in complexes with one another: SDC4, WNT8A.
- Found in complexes with one another: SDC4, WNT8B.
- Found in complexes with one another: SDC4, WNT9A.
- Found in complexes with one another: SDC4, WNT9B.
- Found in complexes with one another: SFRP2, WNT1.
- Found in complexes with one another: SFRP2, WNT10A.
- Found in complexes with one another: SFRP2, WNT10B.
- Found in complexes with one another: SFRP2, WNT11.
- Found in complexes with one another: SFRP2, WNT16.
- Found in complexes with one another: SFRP2, WNT2.
- Found in complexes with one another: SFRP2, WNT2B.
- Found in complexes with one another: SFRP2, WNT3.
- Found in complexes with one another: SFRP2, WNT3A.
- Found in complexes with one another: SFRP2, WNT4.
- Found in complexes with one another: SFRP2, WNT5A.
- Found in complexes with one another: SFRP2, WNT5B.
- Found in complexes with one another: SFRP2, WNT6.
- Found in complexes with one another: SFRP2, WNT7A.
- Found in complexes with one another: SFRP2, WNT7B.
- Found in complexes with one another: SFRP2, WNT8A.
- Found in complexes with one another: SFRP2, WNT8B.
- Found in complexes with one another: SFRP2, WNT9A.
- Found in complexes with one another: SFRP2, WNT9B.
- Found in complexes with one another: SFRP4, WNT1.
- Found in complexes with one another: SFRP4, WNT10A.
- Found in complexes with one another: SFRP4, WNT10B.
- Found in complexes with one another: SFRP4, WNT11.
- Found in complexes with one another: SFRP4, WNT16.
- Found in complexes with one another: SFRP4, WNT2.
- Found in complexes with one another: SFRP4, WNT2B.
- Found in complexes with one another: SFRP4, WNT3.
- Found in complexes with one another: SFRP4, WNT3A.
- Found in complexes with one another: SFRP4, WNT4.
- Found in complexes with one another: SFRP4, WNT5A.
- Found in complexes with one another: SFRP4, WNT5B.
- Found in complexes with one another: SFRP4, WNT6.
- Found in complexes with one another: SFRP4, WNT7A.
- Found in complexes with one another: SFRP4, WNT7B.
- Found in complexes with one another: SFRP4, WNT8A.
- Found in complexes with one another: SFRP4, WNT8B.
- Found in complexes with one another: SFRP4, WNT9A.
- Found in complexes with one another: SFRP4, WNT9B.
- Found in complexes with one another: WIF1, WNT1.
- Found in complexes with one another: WIF1, WNT10A.
- Found in complexes with one another: WIF1, WNT10B.
- Found in complexes with one another: WIF1, WNT11.
- Found in complexes with one another: WIF1, WNT16.
- Found in complexes with one another: WIF1, WNT2.
- Found in complexes with one another: WIF1, WNT2B.
- Found in complexes with one another: WIF1, WNT3.
- Found in complexes with one another: WIF1, WNT3A.
- Found in complexes with one another: WIF1, WNT4.
- Found in complexes with one another: WIF1, WNT5A.
- Found in complexes with one another: WIF1, WNT5B.
- Found in complexes with one another: WIF1, WNT6.
- Found in complexes with one another: WIF1, WNT7A.
- Found in complexes with one another: WIF1, WNT7B.
- Found in complexes with one another: WIF1, WNT8A.
- Found in complexes with one another: WIF1, WNT8B.
- Found in complexes with one another: WIF1, WNT9A.
- Found in complexes with one another: WIF1, WNT9B.
- Found in complexes with one another: DKK1, KREMEN1, LRP5 [PMID 27524201].
- Found in complexes with one another: DKK2, KREMEN1, LRP6 [PMID 27524201].
- Found in complexes with one another: DKK3, KREMEN1, LRP5.
- Found in complexes with one another: DKK4, KREMEN1, LRP5.
- Found in complexes with one another: DKK1, KREMEN2, LRP5.
- Found in complexes with one another: DKK2, KREMEN2, LRP6.
- Found in complexes with one another: DKK3, KREMEN2, LRP6.
- Found in complexes with one another: DKK4, KREMEN2, LRP6.
- Found in complexes with one another: DKK2, LRP5.
- Found in complexes with one another: DKK1, LRP6 [PMID 27524201].
- Found in complexes with one another: CBY1, CTNNB1.
- Found in complexes with one another: CTNNB1, CTNNBIP1 [PMID 21885566].

Genes (48): AGRN, CBY1, CD44, CTNNB1, CTNNBIP1, DKK1, DKK2, DKK3, DKK4, FRZB, GPC1, GPC4, HSPG2, KREMEN1, KREMEN2, LEF1, LRP5, LRP6, NLK, SDC1, SDC2, SDC3, SDC4, SFRP2, SFRP4, TCF7, TCF7L1, TCF7L2, WIF1, WNT1, WNT10A, WNT10B, WNT11, WNT16, WNT2, WNT2B, WNT3, WNT3A, WNT4, WNT5A, WNT5B, WNT6, WNT7A, WNT7B, WNT8A, WNT8B, WNT9A, WNT9B